Automatic matches of the figure's words to Homo sapiens gene names (unchecked): IFNG, JAK1, JAK2, STAT1, CIITA

Caption: Model of the regulation of class II MHC genes by IFN-γ. B-cell constitutive expression of CIITA is mediated by the proximal 5′-flanking sequences of promoter III (horizontally hatched box). In contrast, induction of this promoter by IFN-γ is mediated by distal upstream sequences (diagonally hatched box). Binding of IFN-γ to its receptor activates JAK kinases which results in phosphorylation of STAT1. It is likely that STAT1 activation is accompanied by activation of the CIITA promoter directly via STAT1 binding to sequences in this region (black arrow). In addition, STAT1 activation induces transcription of CIITA promoter IV both by binding directly to sequences in this promoter (open arrow) and by inducing the transcription of IRF-1 that is also required for promoter activation (dashed arrow). CIITA then activates transcription of the class II MHC, Ii, and DM genes through common sequences found in the promoter regions of these genes. Binding of TGF-β to its receptor interferes with CIITA gene expression by attenuating the basal activity of both CIITA promoters. It is likely that suppression by TGF-β occurs by a mechanism that is distinct from the pathway of induction by IFN-γ.
Paper: Two Distinct Gamma Interferon-Inducible Promoters of the Major Histocompatibility Complex Class II Transactivator Gene Are Differentially Regulated by STAT1, Interferon Regulatory  Factor 1, and Transforming Growth Factor β. Janet F. Piskurich, et al. Mol Cell Biol. 1999 Jan;19(1):431-440. PMC83901, F8
Pathway figure: Model of the regulation of class II MHC genes by IFNG
